SRSF2: pathway-derived functional interactions
Reactome functional interaction network. Organism: Homo sapiens.

- SRSF2 acts on [catalysis, same complex, shared input] ACIN1, AQR, BCAS2, BUD13, BUD31, C9ORF78, CACTIN, CASC3, CCAR1, CCDC12, CDC40, CDC5L, CHERP, CRNKL1, CTNNBL1, CWC15, CWC22, CWC25, CWC27, DDX41, DDX42, DDX46, DHX16, DHX35, DHX38, DHX8, DNAJC8, EIF4A3, FAM32A, FAM50A, GPATCH1, GPKOW, HSPA8, ISY1, LENG1, MAGOH, MAGOHB, MFAP1, NKAP, NSRP1, NXF1, NXF2, NXT1, PHF5A, PLRG1, PNN, PPIE, PPIG, PPIL1, PPIL2, PPIL3, PPIL4, PPP1R8, PPWD1, PRCC, PRKRIP1, PRPF18, PRPF19, PRPF38A, PUF60, RBM17, RBM22, RBM5, RBM8A, RBMX2, RNF113A, RNPS1, SAP18, SDE2, SF3A1, SF3A2, SF3A3, SF3B1, SF3B2, SF3B3, SF3B4, SF3B5, SF3B6, SLU7, SMNDC1, SNIP1, SNRPA1, SNRPB2, SNRPN, SNW1, STEEP1, SYF2, TCERG1, U2SURP, UBL5, UPF3B, WBP4, WDR70, XAB2, YJU2, ZMAT2, ZNF830.
- SRSF2 acts on [catalysis, shared input] CWF19L2, GCFC2, TFIP11.
- SRSF2 acts on and is acted on by [catalysis, same complex, shared input] DHX15, PQBP1, SNRPB, SNRPD1, SNRPD2, SNRPD3, SNRPE, SNRPF, SNRPG, WBP11.
- SRSF2 is acted on by [activation, shared input] AAAS, NDC1, NUP107, NUP133, NUP153, NUP155, NUP160, NUP188, NUP205, NUP210, NUP214, NUP35, NUP37, NUP42, NUP43, NUP50, NUP54, NUP58, NUP62, NUP85, NUP88, NUP93, NUP98, POM121, POM121C, RAE1, RANBP2, SEC13, SEH1L, TPR.
- SRSF2 is acted on by [catalysis, same complex, shared input] CLP1, CPSF6, CPSF7, NUDT21, PCF11.
- SRSF2 is acted on by [expression control] E2F4, MYC, TBP, YY1.
- SRSF2 is functionally linked, without direction, to [same complex, shared input] ALYREF, CHTOP, DDX23, DDX39A, DDX39B, DDX5, DHX9, EFTUD2, GTF2F1, GTF2F2, HTATSF1, IK, LSM2, LSM3, LSM4, LSM5, LSM6, LSM7, LSM8, LUC7L3, MTREX, NCBP1, NCBP2, PDCD7, POLDIP3, POLR2A, POLR2B, POLR2C, POLR2D, POLR2E, POLR2F, POLR2G, POLR2H, POLR2I, POLR2J, POLR2K, POLR2L, PPIH, PRP4K, PRPF3, PRPF31, PRPF4, PRPF40A, PRPF6, PRPF8, RBM25, RBM39, RBM42, RBM7, RNPC3, SARNP, SART1, SF1, SMU1, SNRNP200, SNRNP25, SNRNP27, SNRNP35, SNRNP40, SNRNP48, SNRNP70, SNRPA, SNRPC, SNU13, SRRM1, SRRM2, SRRT, SRSF1, SRSF6, SRSF7, SUGP1, THOC1, THOC2, THOC3, THOC5, THOC6, THOC7, TXNL4A, U2AF1, U2AF1L4, U2AF2, USP39, YBX1, ZC3H11A, ZCRB1, ZMAT5, ZRSR2.
- SRSF2 is functionally linked, without direction, to [same complex] CD2BP2, CPSF1, CPSF2, CPSF3, CPSF4, CSTF1, CSTF2, CSTF2T, CSTF3, ELAVL1, ELAVL2, FIP1L1, FUS, HNRNPA0, HNRNPA1, HNRNPA2B1, HNRNPA3, HNRNPC, HNRNPD, HNRNPF, HNRNPH1, HNRNPH2, HNRNPK, HNRNPL, HNRNPM, HNRNPR, HNRNPU, HNRNPUL1, PABPN1, PAPOLA, PCBP1, PCBP2, PTBP1, RBMX, SRSF11, SRSF3, SRSF4, SRSF5, SRSF9, SYMPK, WDR33.